# bromodomain-containing protein 3
KEGG ortholog K11721
Symbol: BRD3

## Functional classification
* KEGG Orthology (KO) > Brite Hierarchies > Protein families: metabolism > Protein kinases
* KEGG Orthology (KO) > Brite Hierarchies > Protein families: genetic information processing > Chromosome and associated proteins
* Protein kinases > Serine/threonine kinases: Other > BRD family [OT]
* Chromosome and associated proteins > Eukaryotic type > Chromatin remodeling factors > Other chromatin remodeling factors

## Genes in model organisms
* Homo sapiens (human): BRD3
* Mus musculus (house mouse): Brd3
* Rattus norvegicus (rat): Brd3
* Danio rerio (zebrafish): brd3b, brd3a

## References
* LeRoy G et al. The double bromodomain proteins Brd2 and Brd3 couple histone acetylation to transcription. Mol Cell 30:51-60 (2008) doi:10.1016/j.molcel.2008.01.018
